Guanidinium chloride denaturation of the dimeric Bacillus licheniformis BlaI repressor highlights an independent domain unfolding pathway
Guanidinium chloride denaturation of the dimeric Bacillus licheniformis BlaI repressor highlights an independent domain unfolding pathway. Christelle Vreuls, et al. Biochem J. 2004 Nov 15;384(Pt 1):179-190. PMC1134101, F1

The B. licheniformis BlaP β-lactamase is inducible by a β-lactam antibiotic (the inducer) []. The regulation of β-lactamase production involves three regulatory genes, blaI, blaR1 and blaR2. The first two genes encode a repressor and a penicillin-sensory transducer respectively ([], but see []), whereas the third gene is not identified yet. (A) In the absence of a β-lactam antibiotic, the BlaI repressor is bound as a dimer to three operator sequences (OP1, OP2 and OP3) located in the intergenic region between blaP and blaI-blaR operon. Bound to DNA, BlaI prevents the transcription of the blaP, blaI and blaR1 genes ([], but see []), []. (B) When a β-lactam antibiotic is added in the medium, the extracellular penicillin-binding domain of BlaR (BlaR-CTD) is acylated by the antibiotic [], and a signal is transduced through the transmembrane segment resulting in the activation of the intracellular metalloprotease domain by proteolysis []. In B. licheniformis, it has been postulated that the activated metalloprotease converts a pro-coactivator into a co-activator, whose final target is BlaI itself. The BlaI dimer complexed with the co-activator is then released from its operator and β-lactamase is produced at high level ([], but see []). The product of blaR2 is necessary for the induction process; it is postulated that it can be involved in the activation of the intracellular domain of the BlaR receptor or in the production of the pro-coactivator [].
